# SMN2 mutation
KEGG variant 6607v1, Homo sapiens
Type: Gain of function
Gene: SMN2  survival motor neuron protein isoform d

## Variations
mutations; OmimVar: 601627

## Networks
Spliceosome (nt06547)

## Diseases
Spinal muscular atrophy (H00455)

## References
Prior TW et al. A positive modifier of spinal muscular atrophy in the SMN2 gene. Am J Hum Genet 85:408-13 (2009) PMID:19716110
